Ortholog: MICOS complex subunit MIC25
KEGG ortholog K17564
Symbol: CHCHD6

## Functional classification
  KEGG Orthology (KO) > Brite Hierarchies > Protein families: metabolism > Protein phosphatases and associated proteins
  KEGG Orthology (KO) > Brite Hierarchies > Protein families: genetic information processing > Mitochondrial biogenesis
  Protein phosphatases and associated proteins > Protein serine/threonine phosphatases > Phosphoprotein phosphatases (PPPs) > Protein phosphatase-1 > PP1-interacting proteins (PIPs)
  Mitochondrial biogenesis > Mitochondrial protein import machinery > Inner mambrane > MICOS complex

## Genes in model organisms
  Homo sapiens (human): CHCHD6
  Mus musculus (house mouse): Chchd6
  Rattus norvegicus (rat): Chchd6
  Danio rerio (zebrafish): chchd6a, chchd6b

## References
  An J et al. CHCM1/CHCHD6, novel mitochondrial protein linked to regulation of mitofilin and mitochondrial cristae morphology. J Biol Chem 287:7411-26 (2012) PMID:22228767
